EC 3.4.21.62: Subtilisin (BRENDA) (part 1 of 11)
Reaction: Hydrolysis of proteins with broad specificity for peptide bonds, and a preference for a large uncharged residue in P1. Hydrolyses peptide amides
Class: Hydrolases > Acting on peptide bonds (peptidases) > Serine endopeptidases
Synonyms: More, EC 3.4.4.16, EC 3.4.21.14, Alcalase, Alcalase 0.6L, Alcalase 2.5L, ALK-enzyme, Bacillopeptidase A, Bacillopeptidase B, Bacillus subtilis alkaline proteinase Bioprase, Bioprase AL 15, Bioprase APL 30, Colistinase, Esperase, Genenase I, Kazusase, Maxatase, Nagarse, Opticlean, Orientase 10B, Peptidase, subtilo-, A, Protease S, Protease VIII, Protease XXVII, Proteinase, Bacillus subtilis alkaline, Protin A 3L, Savinase, Savinase 16.0L, Savinase 32.0 L EX, Savinase 4.0T, Savinase 8.0L, SP 266, Subtilopeptidase, Subtilisin DY, Superase, Thermoase, Thermoase PC 10, Subtilisin amylosacchariticus, Subtilisin BL, Subtilisin E, Subtilisin GX, Subtilisin Sendai, Subtilisin S41, Subtilisn J, Proteinase K, Alkaline mesentericopeptidase, Alkaline protease, Subtilisin Novo, SAP, Ak.1 protease, subtilisin Carlsberg, subtilisin DJ-4, thermostable subtilisin, BPN', subtilisin S88, aqualysin, mesenteroicopeptidase, thermitase, savinaseTM, BLS, trans-cinnamoyl-subtilisin, SBL, subtilisin BPN’, ALP1, vPR, subtilisin Karlsberg, subtilisin 72, subtilisin C., Arp, subtilisin-like protease, subtilisin Sph, subtilisin Pr1-like protease, SBc, subtilisin-like serine protease, subtilisin, AcpII, subtilisin A, subtilisin QK, subtilisin JB1, SUB2, PSP-3, Sspa, SSU0757, subtilisin protease, psychrophilic subtilisin-like protease, thermophilic thermitase, Asp v 13, intracellular subtilisin protease, ISP, SISBT3 subtilase, SDD1 subtilase, ALE1 subtilase, S1P subtilase, C1 subtilase, P69 subtilase, SAS-1, saspase, phytophase, AprE51, Alzwiprase, BprV, BprB, SUB1, subtilisin-like protease AprV2, subtilisin S4I, Tk-subtilisin, AsES, senescence-associated subtilisin protease, SASP, Fe protease, ThSS45, Bacillus gibsonii alkaline protease, BgAP, alkaline serine protease, subtilase, thermo-active subtilisin-like serine protease, ORF2, subtilase-like protease, Fe prtS8A, V. cholerae-secreted serine protease, IvaP, VC_0157, aprE, subtilisin E-S7, SES7, cold active subtilisin-like serine proteinase, subC, AtSBT1.9, subtilase subfamily 1 member 9, subtilisin-like ookinete protein, SOPT, subtilisin-like ookinete protein important for transmission, PF3D7_0507300, PbSOPT, PIMMS2, PBANKA_1106900

Protein in Bacillus sp. (in: Bacteria): subtilisin BPN' from Bacillus subtilis, the identity of this strain is later questioned and classified as a species of Bacillus amyloliquefaciens; subtilisin Novo; subtilopeptidase [Ottesen 1970]; subtilisin amylosacchariticus; subtilisin Novo [Kraut 1971]; subtilisin amylosacchariticus; subtilisin DY [Markland 1971, Nedkov 1985]; subtilisin amylosacchariticus [Markland 1972]; subtilisin BPN' from Sigma; subtilisin from Sigma; subtilisin E [Katayama 1994, Terada 1994]; from Nagase Biochemicals [Terabe 1994, Matsubara 1994, Tashiro 1991]; subtilisin from Sigma [Occhiato 1996, Steinmetz 1994]; subtilisin Novo; mutant Savinase [Lange 1994]; subtilisin Novo [Heinz 1991, Hejgaard 1994, Trzmiel 1995]; studied in [Takeuchi 1991, Stahl 1984, Eder 1993, Thomas 1985, Mitsui 1979, Bode 1986, Jacobs 1985, Wright 1972, Bryan 2000, Baeten 1998, Takeno 1999, Dogru 2001, Doswald 1994, Choi 2005, Clinton 2011, Petrillo 2012]; subtilisin DY; subtilisin DY, a natural mutant of subtilisin Carlsberg [Betzel 1993]; Q103R subtilisin E [Economou 1992]; subtilisin from Sigma; subtilisin from Novo Industries [Neidhart 1988]; subtilisin from Boehringer; subtilisin BPN' from Serva; subtilisin DY [Peters 1989]; subtilisin E; subtilisin E wild-type and mutant D32N produced in Escherichia coli [Ohta 1990]; for the commercial enzyme subtilsin BPN' from Sigma kinetic and physical properties indicate that the commercial enzyme is probably subtilisin Carlsberg isolated from Bacillus licheniformis, much work which has been performed on commercial subtilisin BPN' from 1975 up to 1985 must be revaluated [Russell 1986]; subtilisin from Sigma; subtilisin DY [Kourteva 1989]; subtilisin Sendai [Yamagata 1995]; subtilisin E [Chu 1995]; subtilisin from Sigma; subtilisin Carlsberg type VIII [Bode 1987]; subtilisin GX [Gilliland 1987, Durham 1993]; subtilisin DY [Genov 1982, Ricchelli 1982]; subtilisin Novo; crude enzyme preparation, Alcalase 2.0T from Novo; bacterial enzyme preparation, Alcalase from Novo Industries [Chandrasekaran 1985]; subtilisin from Novo Industries [Lindquist 1974]; subtilisin Novo; subtilisin Novo chemically attached to soluble DEAE-dextran and insoluble DEAE-Sephadex [Svensson 1976]; subtilisin BPN' from Enzyme Development Corporation, New York [Schubert Wright 1969]; antarctic psychrophilic Bacillus [Davail 1994]; strain Ak.1 [Toogood 2000]; isolated from Korean fermented soybean food, Doen-Jang [Kim 2000]; Q45670 (strain Ak.1) [Smith 1999]
Protein in Bacillus sp. (in: Bacteria): commercial preparation from Genencor International, Purafect UF concentrate, Purafect 4000D, 4000E [Liu 2005]; Q6IT79 (proenzyme) [Choi 2004]
Reaction and mechanism in Bacillus sp. (in: Bacteria): Hydrolysis of proteins with broad specificity for peptide bonds, and a preference for a large uncharged residue in P1. Hydrolyses peptide amides (hydrolysis of proteins with broad specificity for peptide bonds, and a preference for a large uncharged residue in P1. Hydrolyzes peptide amides. Mechanism) [Markland 1971]; Hydrolysis of proteins with broad specificity for peptide bonds, and a preference for a large uncharged residue in P1. Hydrolyses peptide amides (importance of tetrahedral intermediate formation in the catalytic mechanism of the serine protease subtilisin. Substrate binding induces the formation of a strong hydrogen bond or low-barrier hydrogen bond between histidine-57 and aspartate-102 that increases the pK(a) of the active site histidine, allowing it to be an effective general base catalyst for the formation of the tetrahedral intermediate and increasing the effective molarity of the catalytic hydroxyl group of serine-195, catalytic mechanism, overview) [Petrillo 2012]
Natural substrates and products in Bacillus sp. (in: Bacteria): biosynthesis of subtilisin requires participation of an N-terminal prodomain [Bryan 2000]
Substrates and products in Bacillus sp. (in: Bacteria): Benzoyl-Arg ethyl ester + H2O -> ? (subtilisin Carlsberg, subtilisin Novo) [Ottesen 1970, Markland 1971]; Hemoglobin + H2O -> ? (denatured) [Ottesen 1970]; reactions catalyzed: 1. peptide bond hydrolysis, 2. ester bond hydrolysis, 3. transesterification, 4. transpeptidation [Ottesen 1970, Markland 1971]; N-Acetyl-Ala methyl ester + H2O -> ? (subtilisin BPN') [Ottesen 1970, Markland 1971]; N-Acetyl-Leu methyl ester + H2O -> ? (subtilisin BPN') [Ottesen 1970, Markland 1971]; N-Acetyl-Lys methyl ester + H2O -> ? (subtilisin BPN') [Ottesen 1970, Markland 1971]; N-Acetyl-Phe ethyl ester + H2O -> ? (subtilisin BPN') [Ottesen 1970, Markland 1971]; N-Acetyl-Phe methyl ester + H2O -> ? (subtilisin Carlsberg, subtilisin Novo) [Ottesen 1970, Markland 1971]; N-Acetyl-Trp ethyl ester + H2O -> ? (subtilisin BPN') [Ottesen 1970, Markland 1971]; N-Acetyl-Trp methyl ester + H2O -> ? (subtilisin Carlsberg, subtilisin Novo) [Ottesen 1970, Markland 1971]; N-Acetyl-Tyr ethyl ester + H2O -> ? (subtilisin Carlsberg, subtilisin Novo) [Ottesen 1970, Markland 1971]; N-Acetyl-Tyr methyl ester + H2O -> ? (subtilisin Carlsberg, subtilisin Novo) [Ottesen 1970, Markland 1971]; N-Acetyl-Val methyl ester + H2O -> ? (subtilisin Carlsberg, subtilisin Novo) [Ottesen 1970, Markland 1971]; Toluenesulfonyl-Arg methyl ester + H2O -> ? (subtilisin Carlsberg, subtilisin Novo) [Ottesen 1970]; Benzoyl-Arg ethyl ester + H2O -> ? (subtilisin BPN', subtilisin Amylosacchariticus) [Markland 1971]; Carboxybenzoyl-Gly-Ala-NH2 + H2O -> Carboxybenzoyl-Gly-Ala + NH3 (subtilisin BPN'; product: subtilisin BPN') [Markland 1971]; Carboxybenzoyl-Gly-Leu-NH2 + H2O -> Carboxybenzoyl-Gly-Leu + NH3 (subtilisin BPN'; product: subtilisin BPN') [Markland 1971]; Carboxybenzoyl-Gly-Pro-Leu-Gly-Pro-OH + H2O -> Carboxybenzoyl-Gly-Pro-Leu + Gly-Pro-OH (subtilisin BPN'; product: subtilisin BPN') [Markland 1971]; N-Acetyl-Gly ethyl ester + H2O -> ? (subtilisin BPN') [Markland 1971]; N-Acetyl-L-norvaline ethyl ester + H2O -> ? (subtilisin BPN') [Markland 1971]; N-Acetyl-Phe methyl ester + H2O -> ? (subtilisin Amylosacchariticus) [Markland 1971]; N-Acetyl-Trp methyl ester + H2O -> ? (subtilisin Amylosacchariticus) [Markland 1971]; N-Acetyl-Tyr ethyl ester + H2O -> ? (subtilisin BPN') [Markland 1971]; N-Acetyl-Tyr methyl ester + H2O -> ? (subtilisin Amylosacchariticus) [Markland 1971]; N-Acetyl-Val methyl ester + H2O -> ? (subtilisin BPN') [Markland 1971]; N-tosyl-L-Arg methyl ester + H2O -> N-tosyl-L-Arg + methanol (subtilisin Carlsberg, subtilisin Novo, subtilisin Amylosacchariticus) [Markland 1971]
Substrates and products in Bacillus sp. (in: Bacteria): Benzyloxycarbonyl-Ala-Ala-Leu 4-nitroanilide + H2O -> ? [Terada 1994]; random mutagenesis to enhance the activity of subtilisin in organic solvents [Economou 1992]; MeO-succinyl-Ala-Ala-Phe 4-nitroanilide + H2O -> ? [Peters 1989, Thomas 1985]; Succinyl-Ala-Ala 4-nitroanilide + H2O -> ? [Peters 1989, Toogood 2000]; Succinyl-Ala-Ala-Ala 4-nitroanilide + H2O -> ? [Peters 1989, Toogood 2000]; succinyl-Ala-Ala-Phe-4-nitroanilide + H2O -> succinyl-Ala-Ala-Phe + 4-nitroaniline [Peters 1989]; succinyl-Ala-Ala-Pro-Phe 4-nitroanilide + H2O -> succinyl-Ala-Ala-Pro-Phe + 4-nitroaniline [Russell 1986, Thomas 1985]; Oxidized insulin B-chain + H2O -> ? (enzyme primarily hydrolyzes Leu15-Tyr16 bond and secondarily Gln4-His5, Ser9-His10, Phe24-Phe25 and Lys29-Ala30) [Yamagata 1995]; Succinyl-Leu-Leu-Val-Tyr 4-methylcoumarin 7-amide + H2O -> ? [Yamagata 1995]; Benzyloxycarbonyl-Gly-Gly-L-Leu-NH2 + H2O -> ? [Svensson 1976]; Benzyloxycarbonyl-Gly-L-Leu-NH2 + H2O -> ? [Svensson 1976]; Benzyloxycarbonyl-Gly-L-Tyr-NH2 + H2O -> ? [Svensson 1976]; Benzyloxycarbonyl-glycyl-L-tyrosinamide + H2O -> ? [Svensson 1976]; casein + H2O -> ? [Svensson 1976]; Clupein + H2O -> ? [Svensson 1976]; N-Acetyl-Tyr ethyl ester + H2O -> ? [Svensson 1976]; N-tosyl-L-Arg methyl ester + H2O -> N-tosyl-L-Arg + methanol [Svensson 1976]; high elastolytic acitivity [Durham 1993]; preferentially hydrolyzes the ester bond of Ala, but significant hydrolysis is observed with other aliphatic (Gly, Leu) and aromatic (Tyr) amino acids [Durham 1993]; Hemoglobin + H2O -> ? [Trzmiel 1995]; under relatively non-aqueous conditions, immobilized subtilisin is able to synthesize phenylacetic acid ethyl ester [Trzmiel 1995]; Nalpha-Benzoyl-L-Arg ethyl ester + H2O -> ? [Trzmiel 1995]; benzyloxycarbonyl-Gly-4-nitroanilide + H2O -> benzyloxycarbonyl-Gly + 4-nitroaniline [Toogood 2000]; little or no reaction with Glu-Phe-p-nitroanilide, benzyloxycarbonyl-Phe-p-nitroanilide, Suc-Phe-p-nitroanilide, acetyl-Phe-p-nitroanilide, Phe-p-nitroanilide, Gly-p-nitroanilide and Ala-p-nitroanilide at 75°C, and Val-Leu-Lys-p-nitroanilide, benzoyl-Arg-p-nitroanilide, Suc-Ala-Ala-p-nitroanilide, benzoyl-Tyr-p-nitroanilide, benzyloxycarbonyl-Lys-Arg-p-nitroanilide, and benzyloxycarbonyl-Arg-p-nitroanilide at 40°C [Toogood 2000]; N-succinyl-L-Ala-L-Ala-L-Pro-L-Leu-4-nitroanilide + H2O -> ? [Toogood 2000]; succinyl-AAPA-p-nitroanilide + H2O -> ? [Toogood 2000]; succinyl-AAPF-p-nitroanilide + H2O -> succinyl-AAPF + p-nitroaniline [Toogood 2000]
Substrates and products in Bacillus sp. (in: Bacteria): succinyl-Ala-Ala-Ala-Ala-Ala-p-nitroanilide + H2O -> succinyl-AAAAA + p-nitroaniline [Toogood 2000]; succinyl-Ala-Ala-Ala-p-nitroanilide + H2O -> succinyl-AAA + p-nitroaniline [Toogood 2000]; succinyl-Ala-Ala-p-nitroanilide + H2O -> succinyl-Ala-Ala + p-nitroaniline [Toogood 2000]; succinyl-Ala-Ala-Pro-Ala-p-nitroanilide + H2O -> succinyl-AAPA + p-nitroaniline [Toogood 2000]; succinyl-Ala-Ala-Pro-Leu-p-nitroanilide + H2O -> succinyl-AAPL + p-nitroaniline [Toogood 2000]; succinyl-Ala-Ala-Pro-Phe-4-nitroanilide + H2O -> succinyl-Ala-Ala-Pro-Phe + 4-nitroaniline [Toogood 2000]; succinyl-Phe-Ala-Ala-Phe-p-nitroanilide + H2O -> succinyl-Phe-Ala-Ala-Phe + p-nitroaniline [Toogood 2000]; Fibrin + H2O -> ? (strain DJ-4) [Kim 2000]; acid casein + H2O -> ? (purified caseins from animal's milk from cow, sheep, goat and water buffalo used as substrate for subtilisin, cow acid casein is the best substrate) [Dogru 2001]; kappa casein + H2O -> ? (purified caseins from animal's milk from cow, sheep, goat and water buffalo used as substrate for subtilisin) [Dogru 2001]; (R/S)-(2-methylpropyl)butanedioic acid diethyl ester + H2O -> (S)-(2-methylpropyl)butanedioic acid diethyl ester + (R)-(2-methylpropyl)butanedioic acid 4-ethyl ester + ethanol [Doswald 1994]; Fibrinogen + H2O -> ? (rapid hydrolysis of Aalpha-, Bbeta- and gamma-chains. At very low concentration, no cleavage of gamma-chain) [Choi 2004]; strobilurin fungicide + H2O -> (not stated) [Clinton 2011]
Cofactors in Bacillus sp. (in: Bacteria): no requirement for a cofactor [Ottesen 1970]
Metals and ions in Bacillus sp. (in: Bacteria): enzyme contains no metal ion [Ottesen 1970]; Ca2+ (as found in other Bacillus subtilisins, the structure of wild-type Savinase contains 2 calcium ion-binding sites) [Lange 1994]; Ca2+ (bound calcium ions play a key role in protecting against autolysis and thermal denaturation) [Toogood 2000, Smith 1999]; Cd2+ (stabilizes) [Toogood 2000]; Sr2+ (increases thermostability, but to a significantly lower degree than Ca2+) [Toogood 2000]; strain DJ-4, not significantly affected by Ca2+, Co2+, Mg2+, or Mn2+ [Kim 2000]
Inhibitors (-) in Bacillus sp. (in: Bacteria): 4-(4'-Aminophenylazo)phenylarsonic acid [Ottesen 1970, Markland 1971]; acetone [Ottesen 1970]; acetonitrile [Ottesen 1970]; Broad bean extract (subtilisin BPN') [Ottesen 1970]; Chymotrypsin I inhibitor from potato (subtilisin Carlsberg, subtilisin BPN') [Ottesen 1970]; Cyclohexanol [Ottesen 1970]; cyclohexanone [Ottesen 1970]; DFP [Ottesen 1970, Durham 1993]; Hydrocinnamate [Ottesen 1970]; indole [Ottesen 1970]; Inhibitor from egg white (subtilisin Carlsberg, subtilisin BPN') [Ottesen 1970]; not: tosyl-leucine chloromethyl ketone [Ottesen 1970]; p-Arsanilate [Ottesen 1970]; p-Nitrophenylarsonate [Ottesen 1970, Markland 1971]; p-Tolylarsonate [Ottesen 1970]; phenol [Ottesen 1970]; Phenylarsonate [Ottesen 1970, Markland 1971]; phenylmethanesulfonyl fluoride [Ottesen 1970, Kraut 1971]; Potato extract (subtilisin BPN') [Ottesen 1970]; tosyl-Phe chloromethyl ketone (not) [Ottesen 1970]; Benzyloxycarbonyl-L-phenylalanylbromomethane (reactivity is about an order of magnitude less than that of subtilisins BPN' and Carlsberg) [Markland 1972]; Inhibitor from seeds of Canavalia lineata (low MW protein of about 6500 MW) [Katayama 1994]; Inhibitor from Streptomyces virginiae (primary structure) [Terabe 1994]; Chiral amine- and aminoalcohol-derivatives [Occhiato 1996]; N-((tert-Butoxycarbonyl)alanylprolylphenylalanyl)-O-benzoylhydroxylamine [Steinmetz 1994]; Inhibitor from seeds of Canavalia lineata (MW 22000, Kunitz type inhibitors) [Terada 1994]; Benzyloxycarbonyl-(Ala)n-PheCH2Cl (benzyloxycarbonyl-(Ala)2-PheCH2Cl is the best inhibitor) [Peters 1989]; Benzyloxycarbonyl-Ala-XaaCH2Cl (Xaa : Gly, Val, Ala, Leu, Phe) [Peters 1989]; Dipeptidyl chloromethyl ketones [Peters 1989]; Peptidyl chloromethyl ketones [Peters 1989]; Inhibitor from Streptomyces sp. [Kourteva 1989, Mitsui 1979]; antipain [Yamagata 1995]; chymostatin [Yamagata 1995]; Elastatinol (weak) [Yamagata 1995]; PMSF [Yamagata 1995, Chu 1995, Gilliland 1987, Genov 1982, Durham 1993]; tosyl-Phe chloromethyl ketone [Yamagata 1995]; Eglin c [Bode 1986, Bode 1987]; 2-phenylethaneboronic acid [Lindquist 1974]; 2-phenylethanesulfonic acid [Lindquist 1974]; Benzamide [Lindquist 1974]; benzeneboronic acid [Lindquist 1974]; Benzenesulfonic acid [Lindquist 1974]; Hydrocinnamamide [Lindquist 1974]; Methaneboronic acid [Lindquist 1974]; N-benzoyl-L-Arg (product inhibition) [Wright 1972]; Inhibitor from egg white [Durham 1993]; Inhibitor of trypsin from soybean [Durham 1993]; metal chelating reagents; not: tosyl-leucine chloromethyl ketone; sulfhydryl reagents [Durham 1993]
Inhibitors (-) in Bacillus sp. (in: Bacteria): Inhibitor from seeds of Setaria italica (purification and characterization) [Tashiro 1991]; Cu2+ (strain DJ-4, strong inhibition) [Kim 2000]; strain DJ-4, no inhibition by EDTA or leupeptin [Kim 2000]; phenylmethylsulfonyl fluoride (strain DJ-4) [Kim 2000]; Zn2+ (strain DJ-4, strong inhibition) [Kim 2000]; RNA aptamer [Takeno 1999]; not inhibitory: EDTA at 5 mM [Choi 2005]; phenylmethylsulfonyl fluoride [Choi 2005]
Ki in Bacillus sp. (in: Bacteria): 0.0025 mM for RNA aptamer (pH 7.8, 37°C) [Takeno 1999]
KM in Bacillus sp. (in: Bacteria): 7 mM for benzoyl-Arg ethyl ester (subtilisin Novo, subtilisin Carlsberg) [Ottesen 1970]; 10 mM for benzoyl-Arg ethyl ester (subtilisn BPN') [Ottesen 1970]; 17 mM for N-acetyl-Phe ethyl ester (subtilisin BPN') [Ottesen 1970]; 22 mM for N-Acetyl-Tyr ethyl ester (subtilisin BPN') [Ottesen 1970]; 24 mM for N-Acetyl-Trp ethyl ester (subtilisin BPN') [Ottesen 1970]; 30 mM for toluenesulfonyl-Arg methyl ester (subtilisin Novo, N-acetyl-Phe methyl ester, subtilisin Carlsberg) [Ottesen 1970]; 40 mM for toluenesulfonyl-Arg methyl ester (subtilisin Carlsberg) [Ottesen 1970]; 50 mM for N-Acetyl-Trp methyl ester (subtilisin Carlsberg) [Ottesen 1970]; 60 mM for N-Acetyl-Phe methyl ester (subtilisin Novo) [Ottesen 1970]; 66 mM for N-Acetyl-Leu methyl ester (subtilisin BPN') [Ottesen 1970]; 70 mM for N-Acetyl-Tyr ethyl ester (subtilisin Novo, N-acetyl-Tyr methyl ester, subtilisin Carlsberg) [Ottesen 1970]; 90 mM for N-Acetyl-Tyr methyl ester (subtilisin Novo, N-acetyl-Tyr ethyl ester, subtilisin Carlsberg, N-acetyl-Trp methyl ester, subtilisin Novo) [Ottesen 1970]; 91 mM for N-Acetyl-Lys methyl ester (subtilisin BPN') [Ottesen 1970]; 120 mM for N-Acetyl-Ala methyl ester (subtilisin BPN') [Ottesen 1970]; 0.15 mM for MeO-succinyl-Ala-Ala-Phe 4-nitroanilide (subtilisin DY) [Peters 1989]; 0.22 mM for MeO-succinyl-Ala-Ala-Phe 4-nitroanilide (subtilisin Carlsberg) [Peters 1989]; 0.71 mM for succinyl-Ala-Ala-Pro-Phe-4-nitroanilide (subtilisin DY) [Peters 1989]; 0.79 mM for succinyl-Ala-Ala-Pro-Phe-4-nitroanilide (subtilisin Carlsberg) [Peters 1989]; 1.2 mM for Succinyl-Ala-Ala-Ala 4-nitroanilide (subtilisin Carlsberg) [Peters 1989]; 1.5 mM for Succinyl-Ala-Ala-Ala 4-nitroanilide (subtilisin DY) [Peters 1989]; 0.13 mM for succinyl-Ala-Ala-Pro-Phe 4-nitroanilide [Thomas 1985]; 0.15 mM for MeO-succinyl-Ala-Ala-Phe 4-nitroanilide [Thomas 1985]; 0.13 mM for succinyl-Ala-Ala-Pro-Phe 4-nitroanilide (succinyl-Leu-Leu-Val-Tyr-4-methylcoumaryl 7-amide, subtilisin Sendai) [Yamagata 1995]; Km of subtilisin Novo chemically attached to soluble DEAE-dextran and insoluble DEAE-Sephadex [Svensson 1976]; 0.07 mM for succinyl-Ala-Ala-Pro-Phe-4-nitroanilide (pH 7.5, 5°C) [Toogood 2000]; 0.15 mM for succinyl-Ala-Ala-Pro-Phe-4-nitroanilide (pH 7.5, 20°C) [Toogood 2000]; 0.28 mM for Suc-Ala-Ala-Ala-p-nitroanilide (pH 7.5, 5°C) [Toogood 2000]; 0.3 mM for succinyl-Ala-Ala-Pro-Phe-4-nitroanilide (pH 7.5, 40°C) [Toogood 2000]; 0.32 mM for Suc-Ala-Ala-Ala-p-nitroanilide (pH 7.5, 20°C) [Toogood 2000]
KM in Bacillus sp. (in: Bacteria): 0.33 mM for Suc-Ala-Ala-Pro-Ala-p-nitroanilide (pH 7.5, 5°C or 40°C) [Toogood 2000]; 0.44 mM for succinyl-Ala-Ala-Pro-Phe-4-nitroanilide (pH 7.5, 20°C, DTT) [Toogood 2000]; 0.58 mM for Suc-Ala-Ala-Ala-p-nitroanilide (pH 7.5, 20°C, DTT) [Toogood 2000]; 0.63 mM for Suc-Ala-Ala-Ala-p-nitroanilide (pH 7.5, 40°C) [Toogood 2000]; 0.68 mM for Suc-Ala-Ala-Pro-Leu-p-nitroanilide (pH 7.5, 5°C) [Toogood 2000]; 0.92 mM for Suc-Ala-Ala-Pro-Ala-p-nitroanilide (pH 7.5, 75°C) [Toogood 2000]; 1 mM for succinyl-Ala-Ala-Pro-Phe-4-nitroanilide (pH 7.5, 75°C) [Toogood 2000]; 1.01 mM for Suc-Ala-Ala-Pro-Leu-p-nitroanilide (pH 7.5, 40°C) [Toogood 2000]; 2.25 mM for Suc-Ala-Ala-Ala-p-nitroanilide (pH 7.5, 75°C) [Toogood 2000]; 3.37 mM for Suc-Ala-Ala-Pro-Leu-p-nitroanilide (pH 7.5, 75°C) [Toogood 2000]; 4 mM for Suc-Ala-Ala-p-nitroanilide (pH 7.5, 20°C) [Toogood 2000]; 6.67 mM for Suc-Ala-Ala-p-nitroanilide (pH 7.5, 20°C, DTT) [Toogood 2000]; 8.3 mM for benzyloxycarbonyl-Gly-4-nitroanilide (pH 7.5, 20°C, in presence and absence of DTT) [Toogood 2000]; 17 mM for Suc-Ala-Ala-p-nitroanilide (pH 7.5, 40°C) [Toogood 2000]
kcat in Bacillus sp. (in: Bacteria): 1.6 s-1 for Succinyl-Ala-Ala-Ala 4-nitroanilide (subtilisin Carlsberg) [Peters 1989]; 1.8 s-1 for Succinyl-Ala-Ala-Ala 4-nitroanilide (subtilisin DY) [Peters 1989]; 47 s-1 for MeO-succinyl-Ala-Ala-Phe 4-nitroanilide (subtilisin DY) [Peters 1989]; 52 s-1 for succinyl-Ala-Ala-Phe-4-nitroanilide (subtilisin DY) [Peters 1989]; 97 s-1 for MeO-succinyl-Ala-Ala-Phe 4-nitroanilide (subtilisin) [Peters 1989]; 57 s-1 for MeO-succinyl-Ala-Ala-Phe 4-nitroanilide (subtilisin Carlsberg) [Thomas 1985]; 57 s-1 for succinyl-Ala-Ala-Pro-Phe 4-nitroanilide (subtilisin BPN') [Thomas 1985]; 29 s-1 for succinyl-Leu-Leu-Val-Tyr-4-methylcoumaryl 7-amide (subtilisin Sendai) [Yamagata 1995]; turnover number of subtilisin Novo chemically attached to soluble DEAE-dextran and insoluble DEAE-Sephadex [Svensson 1976]; 93 s-1 for Suc-Ala-Ala-p-nitroanilide (pH 7.5, 20°C, in presence and absence of DTT) [Toogood 2000]; 148 s-1 for succinyl-Ala-Ala-Pro-Phe-4-nitroanilide (pH 7.5, 5°C) [Toogood 2000]; 222 s-1 for Suc-Ala-Ala-Ala-p-nitroanilide (pH 7.5, 5°C) [Toogood 2000]; 222 s-1 for Suc-Ala-Ala-Pro-Ala-p-nitroanilide (pH 7.5, 5°C) [Toogood 2000]; 389 s-1 for Suc-Ala-Ala-Pro-Leu-p-nitroanilide (pH 7.5, 5°C) [Toogood 2000]; 750 s-1 for Suc-Ala-Ala-Ala-p-nitroanilide (pH 7.5, 20°C, DTT) [Toogood 2000]; 1200 s-1 for Suc-Ala-Ala-Ala-p-nitroanilide (pH 7.5, 20°C) [Toogood 2000]; 1900 s-1 for benzyloxycarbonyl-Gly-4-nitroanilide (pH 7.5, 20°C) [Toogood 2000]; 2500 s-1 for benzyloxycarbonyl-Gly-4-nitroanilide (pH 7.5, 20°C, DTT) [Toogood 2000]; 2900 s-1 for succinyl-Ala-Ala-Pro-Phe-4-nitroanilide (pH 7.5, 20°C, DTT) [Toogood 2000]; 3700 s-1 for Suc-Ala-Ala-p-nitroanilide (pH 7.5, 40°C) [Toogood 2000]; 8800 s-1 for Suc-Ala-Ala-Pro-Ala-p-nitroanilide (pH 7.5, 40°C) [Toogood 2000]; 10000 s-1 for succinyl-Ala-Ala-Pro-Phe-4-nitroanilide (pH 7.5, 20°C) [Toogood 2000]; 22000 s-1 for Suc-Ala-Ala-Ala-p-nitroanilide (pH 7.5, 40°C) [Toogood 2000]; 97000 s-1 for Suc-Ala-Ala-Pro-Leu-p-nitroanilide (pH 7.5, 40°C) [Toogood 2000]; 97000 s-1 for Suc-Ala-Ala-Ala-p-nitroanilide (pH 7.5, 75°C) [Toogood 2000]; 130000 s-1 for succinyl-Ala-Ala-Pro-Phe-4-nitroanilide (pH 7.5, 40°C) [Toogood 2000]; 130000 s-1 for Suc-Ala-Ala-Pro-Ala-p-nitroanilide (pH 7.5, 75°C) [Toogood 2000]
Specific activity in Bacillus sp. (in: Bacteria): assay procedure for esterolytic ,subtilisin Carlsberg or subtilisin BPN', and proteolytic activity [Ottesen 1970]; 58 µmol/min/mg [Chandrasekaran 1985]; specific activity of purified protease 174 units/mg, 1 unit = DELTA A420 of 1.0 per min at 75°C with 0.2% azocasein [Toogood 2000]; strain DJ-4, specific activity 0.98 [Kim 2000]
Localisation in Bacillus sp. (in: Bacteria): extracellular [Ottesen 1970, Yamagata 1995, Kim 2000]
Source tissue in Bacillus sp. (in: Bacteria): culture medium [Ottesen 1970, Yamagata 1995]; commercial preparation (subtilisin Carlsberg: from Sigma) [Katayama 1994, Occhiato 1996, Steinmetz 1994, Terada 1994, Neidhart 1988, Kourteva 1989, Bode 1987]; commercial preparation (from Sigma) [Katayama 1994, Terada 1994]; commercial preparation (from Nagase Biochemicals) [Terabe 1994, Matsubara 1994, Tashiro 1991]; commercial preparation (from Novo Industries) [Neidhart 1988, Lindquist 1974]; commercial preparation (from Serva) [Peters 1989]; commercial preparation (from Boehringer) [Peters 1989]; commercial preparation (the commercial enzyme subtilsin BPN' from Sigma: kinetic and physical properties indicate that the commercial enzyme is probably subtilisin Carlsberg isolated from Bacillus licheniformis, much work which has been performed on commercial subtilisin BPN' from 1975 up to 1985 must be revaluated) [Russell 1986]; commercial preparation (subtilisin Novo: crude enzyme preparation (Alcalase 2.0T) from Novo) [Chandrasekaran 1985]; commercial preparation (bacterial enzyme preparation, Alcalase from Novo Industries) [Chandrasekaran 1985]; commercial preparation (from Enzyme Development Corporation, New York) [Schubert Wright 1969]
Post-translational modification in Bacillus sp. (in: Bacteria): contains no carbohydrate [Ottesen 1970]
Subunits in Bacillus sp. (in: Bacteria): x * 28000, Bacillus sp., SDS-PAGE [Yamagata 1995]; x * 25000, Bacillus sp., SDS-PAGE [Durham 1993]; monomer (1 * 29000, strain DJ-4, SDS-PAGE) [Kim 2000]; x * 29000, mature enzyme [Choi 2004]; N-terminal amino acid sequence [Choi 2005]

References:
[Ottesen 1970] Ottesen, M.; Svendsen, I. The subtilisins (1970), Methods Enzymol., 19, 199-215.
[Kraut 1971] Kraut, J. Subtilisin: X-ray structure (1971), The Enzymes, 3rd Ed. (Boyer, P. D. , ed. ), 3, 547-560.
[Markland 1971] Markland, F.S.; Smith, E.L. Subtilisins: primary structure, chemical and physical properties (1971), The Enzymes, 3rd Ed. (Boyer, P. D. , ed. ), 3, 561-608.
[Nedkov 1985] Nedkov, P.; Oberthur, W.; Braunitzer, G. Determination of the complete amino-acid sequence of subtilisin DY and its comparison with the primary structures of the subtilisins BPN, Carlsberg and amylosacchariticus (1985), Biol. Chem. Hoppe-Seyler, 366, 421-430.
[Markland 1972] Markland, F.S.; Brown, D.M.; Smith, E.L. Subtilisin Amylosacchariticus. I. Physicochemical characterization (1972), J. Biol. Chem., 247, 5596-5601.
[Katayama 1994] Katayama, H.; Soezima, Y.; Fujimura, S.; Terada, S.; Kimoto, E. Property and amino acid sequence of a subtilisin inhibitor from seeds of beach canavalia (Canavalia lineata) (1994), Biosci. Biotechnol. Biochem., 58, 2004-2008.
[Terabe 1994] Terabe, M.; Kojima, S.; Taguchi, S.; Momose, H.; Miura, K. Primary structure and inhibitory properties of a subtilisin-chymotrypsin inhibitor from Streptomyces virginiae (1994), Eur. J. Biochem., 226, 627-632.
[Occhiato 1996] Occhiato, E.; Jones, J.B. Probing enzyme stereospecificity. Inhibition of alpha-chymotrypsin and subtilisin Carlsberg by chiral amine and amino alcohol derivative (1996), Tetrahedron, 52, 4199-4214.
[Lange 1994] Lange, G.; Betzel, C.; Branner, S.; Wilson, K.S. Crystallographic studies of Savinase, a subtilisin-like proteinase, at pH 10.5 (1994), Eur. J. Biochem., 224, 507-518.
[Matsubara 1994] Matsubara, M.; Kurimoto, E.; Kojima, S.; Miura, K.; Sakai, T. Achievement of renaturation of subtilisin BPN by a novel procedure using organic salts and a digestible mutant of Streptomyces subtilisin inhibitor (1994), FEBS Lett., 342, 193-196.
[Heinz 1991] Heinz, D.W.; Priestle, J.P.; Rahuel, J.; Wilson, K.S.; Grutter, M.G. Refined crystal structures of subtilisin novo in complex with wild-type and two mutant eglins. Comparison with other serine proteinase inhibitor complexes (1991), J. Mol. Biol., 217, 353-371.
[Takeuchi 1991] Takeuchi, Y.; Satow, Y.; Nakamura, K.T.; Mitsui, Y. Refined crystal structure of the complex of subtilisin BPN and Streptomyces subtilisin inhibitor at 1.8 A resolution (1991), J. Mol. Biol., 221, 309-325.
[Stahl 1984] Stahl, M.L.; Ferrari, E. Replacement of the Bacillus subtilis subtilisin structural gene with an In vitro-derived deletion mutation (1984), J. Bacteriol., 158, 411-418.
[Steinmetz 1994] Steinmetz, A.C.U.; Demuth, H.U.; Ringe, D. Inactivation of subtilisin Carlsberg by N-((tert-butoxycarbonyl)alanylprolylphenylalanyl)-O-benzoylhydroxyl- amine: formation of a covalent enzyme-inhibitor linkage in the form of a carbamate derivative (1994), Biochemistry, 33, 10535-10544.
[Hejgaard 1994] Hejgaard, J.; Dam, J.; Peterson, L.C.; Bjorn, S.E. Primary structure and specificity of the major serine proteinase inhibitor of amaranth (Amaranthus caudatus L.) seeds (1994), Biochim. Biophys. Acta, 1204, 68-74.
[Terada 1994] Terada, S.; Fujimura, S.; Katayama, H.; Nagasawa, M.; Kimoto, E. Purification and characterization of two Kunitz family subtilisin inhibitors from seeds of Canavalia lineata (1994), J. Biochem., 115, 392-396.
[Eder 1993] Eder, J.; Rheinnecker, M.; Fersht, A.R. Folding of subtilisin BPN: characterization of a folding intermediate (1993), Biochemistry, 32, 18-26.
[Betzel 1993] Betzel, C.; Visanji, M.; Eschenburg, S.; Wilson, K.S.; Peters, K.; Fittkau, S.; Singh, T.P.; Genov, N. Crystallization and preliminary X-ray analysis of subtilisin DY, a natural mutant of subtilisin Carlsberg (1993), Arch. Biochem. Biophys., 302, 499-502.
[Economou 1992] Economou, C.; Chen, K.; Arnold, F.H. Random mutagenesis to enhance the activity of subtilisin in organic solvents: characterization of Q103R subtilisin E (1992), Biotechnol. Bioeng., 39, 658-662.
[Neidhart 1988] Neidhart, D.J.; Petsko, G.A. The refined crystal structure of subtilisin Carlsberg at 2.5 A resolution (1988), Protein Eng., 2, 271-276.
[Peters 1989] Peters, K.; Pauli, D.; Hache, H.; Boteva, R.N.; Genov, N.C.; Fittkau, S. Subtilisin DY – kinetic characterization and comparison with related proteinases (1989), Curr. Microbiol., 18, 171-177.
[Ohta 1990] Ohta, Y.; Inouye, M. Pro-subtilisin E: purification and characterization of its autoprocessing to active subtilisin E in vitro (1990), Mol. Microbiol., 4, 295-304.
[Russell 1986] Russell, A.J.; Fersht, A.R. Commercial samples of subtilisin BPN' (1986), Nature, 321, 733.
[Thomas 1985] Thomas, P.G.; Russell, A.J.; Fersht, A.R. Tailoring the pH dependence of enzyme catalysis using protein engineering (1985), Nature, 318, 375-376.
[Kourteva 1989] Kourteva, Y.; Boteva, R. A novel extracellular subtilisin inhibitor produced by a Streptomyces sp (1989), FEBS Lett., 247, 468-470.
[Yamagata 1995] Yamagata, Y.; Isshiki, K.; Ichishima, E. Subtilisin Sendai from alkalophilic Bacillus sp.: molecular and enzymatic properties of the enzyme and molecular cloning and characterization of the gene, aprS (1995), Enzyme Microb. Technol., 17, 653-663.
[Chu 1995] Chu, N.M.; Chao, Y.; Bi, R.C. The 2 A crystal structure of subtilisin E with PMSF inhibitor (1995), Protein Eng., 8, 211-215.
[Mitsui 1979] Mitsui, Y.; Satow, Y.; Watanabe, Y.; Hirono, S.; Iitaka, Y. Crystal structures of Streptomyces subtilisin inhibitor and its complex with subtilisin BPN (1979), Nature, 277, 447-452.
[Bode 1986] Bode, W.; Papamokos, E.; Musil, D.; Seemueller, U.; Fritz, H. Refined 1.2 A crystal structure of the complex formed between subtilisin Carlsberg and the inhibitor eglin c. Molecular structure of eglin and its detailed interaction with subtilisin (1986), EMBO J., 5, 813-818.
[Bode 1987] Bode, W.; Papamokos, E.; Musil, D. The high-resolution X-ray crystal structure of the complex formed between subtilisin Carlsberg and eglin c, an elastase inhibitor from the leech Hirudo medicinalis. Structural analysis, subtilisin structure and interface geometry (1987), Eur. J. Biochem., 166, 673-692.
[Gilliland 1987] Gilliland, G.L.; Howard, A.J.; Winborne, E.L.; Poulos, T.L.; Stewart, D.B.; Durham, D.R. Crystallization and preliminary x-ray diffraction studies of subtilisin GX from Bacillus sp. GX6644 (1987), J. Biol. Chem., 262, 4280-4283.
[Genov 1982] Genov, N.; Shopova, M.; Boteva, R.; Jori, G.; Ricchelli, F. Chemical, photochemical and spectroscopic characterization of an alkaline proteinase from Bacillus subtilis variant DY (1982), Biochem. J., 207, 193-200.
[Ricchelli 1982] Ricchelli, F.; Jori, G.; Filippi, B.; Boteva, R.; Shopova, M.; Genov, N. Effects of pH and urea on the conformational properties of subtilisin DY (1982), Biochem. J., 207, 201-205.
[Chandrasekaran 1985] Chandrasekaran, S.; Dhar, S.C. Purification of subtilisin by single-step affinity chromatography (1985), Anal. Biochem., 150, 141-144.
[Lindquist 1974] Lindquist, R.N.; Terry, C. Inhibition of subtilisin by boronic acids, potential analogs of tetrahedral reaction intermediates (1974), Arch. Biochem. Biophys., 160, 135-144.
[Svensson 1976] Svensson, B. Preparation and enzymatic properties of subtilisin Novo chemically attached to soluble DEAE-dextran and insoluble DEAE-sephadex (1976), Biochim. Biophys. Acta, 429, 954-963.
[Jacobs 1985] Jacobs, M.; Eliasson, M.; Uhlen, M.; Flock, J.I. Cloning, sequencing and expression of subtilisin Carlsberg from Bacillus licheniformis (1985), Nucleic Acids Res., 13, 8913-8926.
[Wright 1972] Wright, C.S.; Alden, R.A.; Kraut, J. Crystal structure of a subtilisin BPN complex with N-benzoyl-L-arginine (1972), J. Mol. Biol., 66, 283-289.
[Durham 1993] Durham, D.R. The elastolytic properties of subtilisin GX from alkalophilic Bacillus sp. strain 6644 provides a means of differentiation from other subtilisins (1993), Biochem. Biophys. Res. Commun., 194, 1365-1370.
[Tashiro 1991] Tashiro, M.; Asao, T.; Nakano, H.; Takahashi, K.; Kanamori, M. Purification and characterization of a subtilisin inhibitor from seeds of foxtail millet, Setaria italica (1991), Agric. Biol. Chem., 55, 265-267.
[Schubert Wright 1969] Schubert Wright, C.; Alden, R.A.; Kraut, J. Structure of subtilisin BPN at 2.5 angstrom resolution (1969), Nature, 221, 235-242.
[Davail 1994] Davail, S.; Feller, G.; Narinx, E.; Gerday, C. Cold adaptation of proteins. Purification, characterization, and sequence of the heat-labile subtilisin from the antarctic psychrophile Bacillus TA41 (1994), J. Biol. Chem., 269, 17448-17453.
[Trzmiel 1995] Trzmiel, T.; Fortak, M.; Galas, E. The properties of subtilisin, novo type, immobilized on porous glass (1995), Acta Biotechnol., 15, 123-129.
[Toogood 2000] Toogood, H.S.; Smith, C.A.; Baker, E.N.; Daniel, R.M. Purification and characterization of Ak.1 protease, a thermostable subtilisin with a disulphide bond in the substrate-binding cleft (2000), Biochem. J., 350, 321-328.
[Bryan 2000] Bryan, P.N. Protein engineering of subtilisin (2000), Biochim. Biophys. Acta, 1543, 203-222.
[Kim 2000] Kim, S.H.; Choi, N.C. Purification and characterization of subtilisin DJ-4 secreted by Bacillus sp. strain DJ-4 screened from Doen-Jang (2000), Biosci. Biotechnol. Biochem., 64, 1722-1725.
[Smith 1999] Smith, C.A.; Toogood, H.S.; Baker, H.M.; Daniel, R.M.; Baker, E.N. Calcium-mediated thermostability in the subtilisin superfamily: the crystal structure of Bacillus Ak.1 protease at 1.8 A resolution (1999), J. Mol. Biol., 294, 1027-1040.
[Baeten 1998] Baeten, A.; Maes, D.; Geerlings, P. Quantumchemical study of the catalytic triad in subtilisin: the influence of amino acid substitutions on enzymatic activity (1998), J. Theor. Biol., 195, 27-40.
[Takeno 1999] Takeno, H.; Yamamoto, S.; Tanaka, T.; Sakano, Y.; Kikuchi, Y. Selection of an RNA molecule that specifically inhibits the protease activity of subtilisin (1999), J. Biochem., 125, 1115-1119.
[Dogru 2001] Dogru, M.; Baysal, Z.; Aytekin, C. Suitability of animals' purified milk caseins and their subunit kappa-caseins as substrates for subtilisin and trypsin (2001), Prep. Biochem. Biotechnol., 31, 147-154.
[Doswald 1994] Doswald, S.; Estermann, H.; Kupfer, E.; Stadler, H.; Walther, W.; Weisbrod, T.; Wirz, B.; Wostl, W. Large scale preparation of chiral building blocks for the P3 site of renin inhibitors (1994), Bioorg. Med. Chem., 2, 403-410.
[Liu 2005] Liu, Z.M.; Becker, T.; Neufeld, R.J. Spherical alginate granules formulated for quick-release active subtilisin (2005), Biotechnol. Prog., 21, 568-574.
[Choi 2004] Choi, N.S.; Chang, K.T.; Jae Maeng, P.; Kim, S.H. Cloning, expression, and fibrin (ogen)olytic properties of a subtilisin DJ-4 gene from Bacillus sp. DJ-4 (2004), FEMS Microbiol. Lett., 236, 325-331.
[Choi 2005] Choi, N.; Ju, S.; Lee, T.Y.; Yoon, K.; Chang, K.; Maeng, P.J.; Kim, S. Miniscale identification and characterization of subtilisins from Bacillus sp. strains (2005), J. Microbiol. Biotechnol., 15, 537-543.
[Clinton 2011] Clinton, B.; Warden, A.; Haboury, S.; Easton, C.; Kotsonis, S.; Taylor, M.; Oakeshott, J.; Russell, R.; Scott, C. Bacterial degradation of strobilurin fungicides: A role for a promiscuous methyl esterase activity of the subtilisin proteases? (2011), Biocatal. Biotransform., 29, 119-129.
[Petrillo 2012] Petrillo, T.; ODonohoe, C.A.; Howe, N.; Malthouse, J.P. Importance of tetrahedral intermediate formation in the catalytic mechanism of the serine proteases chymotrypsin and subtilisin (2012), Biochemistry, 51, 6164-6170.